Published model iPP668: Folate Metabolism
Organism: an organism that the file does not name
17 reactions.
The model file names no subsystems; reactions are grouped by the subsystem or pathway that their identifiers have in BiGG, VMH, KEGG or MetaCyc, so a group may be only a fragment of its pathway.

1. Alkaline phosphatase  Dihydroneopterin (AKP1), EC 3.1.3.1
   ahdt + 3 h2o → dhnpt + 2 h + 3 pi  (cytoplasm)

2. Dihydrofolate reductase  mitochondrial (DHFRim), EC 1.5.1.3
   dhf + h + nadph → nadp + thf  (mitochondria)

3. Formate tetrahydrofolate ligase  mitochondrial irreversible (FTHFLmi), EC 6.3.4.3
   atp + for + thf → 10fthf + adp + pi  (mitochondria)

4. Methenyltetrahydrifikate cyclohydrolase  mitochondrial (MTHFCm), EC 1.5.1.15, 3.5.4.9
   h2o + methf ⇌ 10fthf + h  (mitochondria)

5. Dihydroneopterin aldolase (DHNPAm)
   dhnpt → 2ahhmp + gcald + h  (mitochondria)

6. Dihydropteroate synthase  mitochondrial (DHPSm)
   2ahhmp + 4abz → dhpt + h2o  (mitochondria)

7. 2 amino 4 hydroxy 6 hydroxymethyldihydropteridine diphosphokinase  mitochondrial (HPPKm)
   2ahhmp + atp → 2ahhmd + amp + h  (mitochondria)

8. Dihydropteroate synthase  mitochondrial (FOLD3m), EC 2.5.1.15
   2ahhmd + 4abz → dhpt + ppi  (mitochondria)

9. 5 formethyltetrahydrofolate cyclo ligase (FTHFCL), EC 6.3.3.2
   5fthf + atp → adp + methf + pi  (cytoplasm)

10. Methenyltetrahydrofolate cyclohydrolase (MTHFC), EC 1.5.1.15, 3.5.4.9
   h2o + methf ⇌ 10fthf + h  (cytoplasm)

11. Methylenetetrahydrofolate dehydrogenase (NADP) (MTHFD), EC 1.5.1.5
   mlthf + nadp ⇌ methf + nadph  (cytoplasm)

12. Formate-tetrahydrofolate ligase (FTHFLi), EC 6.3.4.3
   atp + for + thf → 10fthf + adp + pi  (cytoplasm)

13. Methylenetetrahydrofolate dehydrogenase  NAD (MTHFD2i), EC 1.5.1.15
   mlthf + nad → methf + nadh  (cytoplasm)

14. Methylenetetrahydrofolate dehydrogenase  NADP   mitochondrial (MTHFDm), EC 1.5.1.5
   mlthf + nadp ⇌ methf + nadph  (mitochondria)

15. Tetrahydrofolate aminomethyltransferase  mitochondrial (THFATm), EC 2.1.2.10
   h2o + methf → 5fthf + h  (mitochondria)

16. 5 10 methylenetetrahydrofolatereductase  NADPH (MTHFR3), EC 1.5.1.20
   2 h + mlthf + nadph → 5mthf + nadp  (cytoplasm)

17. TetrahydrofolateL glutamate gamma ligase  ADP forming (THFGLUS), EC 6.3.2.17
   atp + glu-L + thf ⇌ adp + h + pi + thfglu  (cytoplasm)